Left side:
- (15Z)-tetracosenoyl-CoA [(15Z)-tetracosenoyl-CoA(4−)]: CHEBI:74128; formula C45H76N7O17P3S, charge -4; SMILES CCCCCCCC/C=C\CCCCCCCCCCCCCC(=O)SCCNC(=O)CCNC(=O)[C@H](O)C(C)(C)COP(=O)([O-])OP(=O)([O-])OC[C@H]1O[C@@H](n2cnc3c(N)ncnc32)[C@H](O)[C@@H]1OP(=O)([O-])[O-]
- sphinganine [sphinganine(1+)]: CHEBI:57817; formula C18H40NO2, charge 1; SMILES CCCCCCCCCCCCCCC[C@@H](O)[C@@H]([NH3+])CO
Right side:
- N-(15Z-tetracosenoyl)-sphinganine [N-[(15Z)-tetracosenoyl]sphinganine]: CHEBI:74130; formula C42H83NO3, charge 0; SMILES CCCCCCCC/C=C\CCCCCCCCCCCCCC(=O)N[C@@H](CO)[C@H](O)CCCCCCCCCCCCCCC
- CoA [coenzyme A(4−)]: CHEBI:57287; formula C21H32N7O16P3S, charge -4; SMILES CC(C)(COP(=O)([O-])OP(=O)([O-])OC[C@H]1O[C@@H](n2cnc3c(N)ncnc32)[C@H](O)[C@@H]1OP(=O)([O-])[O-])[C@@H](O)C(=O)NCCC(=O)NCCS
- H(+) [hydron]: CHEBI:15378; formula H, charge 1; SMILES [H+]
Reaction SMILES (left to right): CCCCCCCC/C=C\CCCCCCCCCCCCCC(=O)SCCNC(=O)CCNC(=O)[C@H](O)C(C)(C)COP(=O)([O-])OP(=O)([O-])OC[C@H]1O[C@@H](N2C=NC3=C2N=CN=C3N)[C@H](O)[C@@H]1OP(=O)([O-])[O-].CCCCCCCCCCCCCCC[C@@H](O)[C@@H]([NH3+])CO>>CCCCCCCC/C=C\CCCCCCCCCCCCCC(=O)N[C@@H](CO)[C@H](O)CCCCCCCCCCCCCCC.CC(C)(COP(=O)([O-])OP(=O)([O-])OC[C@H]1O[C@@H](N2C=NC3=C2N=CN=C3N)[C@H](O)[C@@H]1OP(=O)([O-])[O-])[C@@H](O)C(=O)NCCC(=O)NCCS.[H+]
Status: approved, chemically balanced.

Enzymes curated in Swiss-Prot (3 proteins, 3 organisms):
- Homo sapiens (Human): CERS2, Ceramide synthase 2 (Q96G23; physiological direction left-to-right; experimental; PMID:18165233, PMID:22661289, PMID:26887952)
- Mus musculus (Mouse): Cers2, Ceramide synthase 2 (Q924Z4; physiological direction left-to-right; experimental; PMID:19801672)
- Bos taurus (Bovine): CERS2, Ceramide synthase 2 (Q3ZBF8; physiological direction left-to-right; by similarity)

Literature: PMID:22661289, PMID:18165233

These participants make up RHEA:36667: (15Z)-tetracosenoyl-CoA + sphinganine = N-(15Z-tetracosenoyl)-sphinganine + CoA + H(+)
Specific form of: tetracosenoyl-CoA + sphinganine = an N-tetracosenoylsphinganine + CoA + H(+) (RHEA:36715)
